Pathway: L-methionine biosynthesis via salvage pathway
Organism: Granulibacter bethesdensis (strain ATCC BAA-1260 / CGDNIH1)

Class: Amino-acid biosynthesis

Sub-pathway: L-methionine from S-methyl-5-thio-alpha-D-ribose 1-phosphate
Step 2 of 6: Methylthioribulose-1-phosphate dehydratase, gene mtnB (GbCGDNIH1_2265), UniProt Q0BPT9, EC 4.2.1.109
  5-(methylsulfanyl)-D-ribulose 1-phosphate = 5-methylsulfanyl-2,3-dioxopentyl phosphate + H2O [RHEA:15549]
  Cofactors: Zn(2+)
  Evidence for the pathway: by sequence model
Step 3 of 6: Enolase-phosphatase E1, gene mtnC (GbCGDNIH1_2267), UniProt Q0BPT7, EC 3.1.3.77
  5-methylsulfanyl-2,3-dioxopentyl phosphate + H2O = 1,2-dihydroxy-5-(methylsulfanyl)pent-1-en-3-one + phosphate [RHEA:21700]
  Cofactors: Mg(2+)
  Function: Bifunctional enzyme that catalyzes the enolization of 2,3-diketo-5-methylthiopentyl-1-phosphate (DK-MTP-1-P) into the intermediate 2-hydroxy-3-keto-5-methylthiopentenyl-1-phosphate (HK-MTPenyl-1-P), which is then dephosphorylated to form the acireductone 1,2-dihydroxy-3-keto-5-methylthiopentene (DHK-MTPene).
  Evidence for the pathway: by sequence model
Step 4 of 6: Enolase-phosphatase E1, gene mtnC (GbCGDNIH1_2267), UniProt Q0BPT7, EC 3.1.3.77
  5-methylsulfanyl-2,3-dioxopentyl phosphate + H2O = 1,2-dihydroxy-5-(methylsulfanyl)pent-1-en-3-one + phosphate [RHEA:21700]
  Cofactors: Mg(2+)
  Evidence for the pathway: by sequence model
Step 5 of 6: Acireductone dioxygenase, gene mtnD (GbCGDNIH1_2266), UniProt Q0BPT8, EC 1.13.11.54, 1.13.11.53
  1,2-dihydroxy-5-(methylsulfanyl)pent-1-en-3-one + O2 = 3-(methylsulfanyl)propanoate + CO + formate + 2 H(+) [RHEA:14161]
  1,2-dihydroxy-5-(methylsulfanyl)pent-1-en-3-one + O2 = 4-methylsulfanyl-2-oxobutanoate + formate + 2 H(+) [RHEA:24504]
  Cofactors: Fe(2+), Ni(2+)
  Function: Catalyzes 2 different reactions between oxygen and the acireductone 1,2-dihydroxy-3-keto-5-methylthiopentene (DHK-MTPene) depending upon the metal bound in the active site. Fe-containing acireductone dioxygenase (Fe-ARD) produces formate and 2-keto-4-methylthiobutyrate (KMTB), the alpha-ketoacid precursor of methionine in the methionine recycle pathway. Ni-containing acireductone dioxygenase (Ni-ARD) produces methylthiopropionate, carbon monoxide and formate, and does not lie on the methionine recycle pathway.
  Evidence for the pathway: by sequence model
